Reaction class: C2x-C6a:N1x+N2x+*+*-*+*+O6a+O6a:*-*
KEGG reaction class RC01793 (atom-type changes at the reaction centre, the different atoms and the matched atoms)

## Substrate-product pairs
- Formate / 4-Imidazolone-5-propanoate

## Reactions
- 4-Imidazolone-5-propanoate + H2O <=> 4-Oxoglutaramate + Formate + Ammonia (R04283)
